MNXR144547: LIPO1S24_BS

Reaction: 2400 UDP + 2400 CMP + lipo1-24_BS = 2400 UDP-alpha-D-glucose + d12dg_BS + 2400 CDP-glycerol
Not balanced or not checked.

The same reaction in each source database:
- ModelSEED rxn05258 (LIPO1S24_BS; lipoteichoic acid synthesis (n=24), linked, glucose substituted): 2400 UDP-glucose + 2400 CDPglycerol + d12dg_BS = 2400 UDP + 2400 CMP + 2400 H+ + lipo1-24_BS
